Swainston2016 - Reconstruction of human metabolic network (Recon 2.2) (BioModels MODEL1603150001): Butanoate metabolism
Organism: Homo sapiens
3 reactions and 9 genes.

- FAD + butyryl-CoA(4-) → crotonoyl-CoA(4-) + FADH2(2-) in the mitochondrion. acyl-CoA dehydrogenase (butanoyl-CoA), mitochondrial (EC 1.3.99.2), encoded by ACAD9 [HGNC:21497] or ACAD10 [HGNC:21597] or ACAD11 [HGNC:30211] or ACAD8 [HGNC:87] or ACADM [HGNC:89] or ACADS [HGNC:90] or ACADSB [HGNC:91]. PMID 2565344. Assume NAD/NADH as acceptors Lumped long-chain acyl-CoA dehydrogenase (EC 1.3.99.13) This reaction is therefore equilivalent to trans-2-enoyl-CoA reductase (NAD) (EC 1.3.1.44)
- water + crotonoyl-CoA(4-) ⇌ (R)-3-hydroxybutanoyl-CoA(4-) in the mitochondrion. 3-hydroxybutyryl-CoA dehydratase, mitochondrial (EC 4.2.1.55), encoded by ECHDC2 [HGNC:23408]. PMID 9073515. NCD. rat gene that is homologous to the human gene encodes for this activity
- NAD(1-) + (R)-3-hydroxybutyrate ⇌ proton + NADH(2-) + acetoacetate in the mitochondrion. (R)-3-Hydroxybutanoate:NAD+ oxidoreductase (EC 1.1.1.30), encoded by BDH1 [HGNC:1027]. PMID 1639787, 8679568.

Genes: ECHDC2, ACAD9, ACAD10, ACAD11, ACAD8, ACADM, ACADS, ACADSB, BDH1